Relations of Homo sapiens BIN2 in Comparative Toxicogenomics Database, through Pathway Commons

BIN2 is affected by 17beta-estradiol [PMID 31614463]; BKM120 [PMID 36139627]; N(alpha)-methyl-L-tryptophan [PMID 31054353]; aflatoxin B1 [PMID 30157460]; cisplatin [PMID 27594783]; cytarabine [PMID 19194470]; diuron [PMID 35967413]; nickel atom [PMID 25583101]; silicon dioxide [PMID 25895662]; sotorasib [PMID 36139627]; sulforaphane [PMID 26833863]; trametinib [PMID 36139627]; valproic acid [PMID 28001369].